# ATXN3L (ataxin 3 like)

Organism: Homo sapiens
Source: CollecTRI2
Regulator class: candidate transcription cofactor
Content: signed links from curated resources and from text mining of abstracts (ExTRI2); counts in brackets are statements of an increase or a decrease

Repressed targets (2):
- KLF5 (KLF transcription factor 5): ExTRI2; PMID 26079537
- PTEN (phosphatase and tensin homolog): ExTRI2; PMID 24292675
